Organism: Yersinia pestis biovar Microtus str. 91001
Source: CollecTF

Activated targets (6):
Operon YP_0452 to YP_0456
  - YP_0452: site ACATTCAATCTATTGTTTATATTGATATTTAATG at NC_005810.1:477192-477225, Beta-gal reporter assay, Consensus search, EMSA, Primer Extension assay, PMID 24577613
  - YP_0453
  - YP_0454
  - YP_0455
  - YP_0456
- YP_0451: site CGGTTAATGTGACTTGTTCAATAATTTCATTCTA at NC_005810.1:477294-477327, Beta-gal reporter assay, Consensus search, EMSA, Primer Extension assay, PMID 24577613

Regulon: OxyR regulon
Regulator gene: Q7CL10
